The OmpA-OmpF Porin (OOP) Family (TC 1.B.6)

Transporter Classification Database family. Class 1: Channels/Pores; subclass 1.B: β-Barrel Porins. Superfamily: Outer Membrane Pore-forming Protein I (OMPP-I) Superfamily.

The large OOP family includes the functionally well characterized OmpA porin of E. coli as well as the OmpF (OprF) porin of Pseudomonas aeruginosa (Baldermann et al., 1998). Both proteins contain an N-terminal 8 β-strand transmembrane domain and a cell surface C-terminal peptidoglycan-interaction domain (Grizot and Buchanan, 2004). Only this latter domain exhibits extensive sequence similarity with E. coli OmpA and M. tuberculosis OmpATb. OmpATb has been reported to be a low activity channel that is essential for adaptation of M. tuberculosis to low pH and survival in mouse macrophage, but channel activity has been questioned (Niederweis, 2003).OmpA proteins and their many homologues probably all form structures consisting of eight transmembrane, all next neighbor, antiparallel, amphipathic β-strands. They form small β-barrels with short turns at the periplasmic barrel ends, and long flexible loops at the external ends. A 1.65 Å resolution monomeric structure is available for the E. coli OmpA porin (Pautsch and Schulz, 2000). A tetrameric quarternary structure has been proposed in which the subunits of the tetramer dissociate relatively readily. However, monomeric structures are proposed for other members of this family (Gribun et al., 2004).

The OmpA family consists of heat-modifiable, surface-exposed, porin proteins that are in high-copy number in the outer membranes of many Gram-negative bacteria. OmpA proteins generally have an N-terminal, eight-stranded, anti-parallel β barrel embedded in the outer membrane while the C-terminal domain is globular and located in the periplasmic space. Escherichia coli OmpA is the best characterized of the proteins, but homologues from pathogenic bacteria include Pseudomonas aeruginosa OprF, Haemophilus influenzae P5, Klebsiella pneumoniae OmpA, and Chlamydia trachomatis major outer membrane protein (MOMP). OmpA from the veterinary pathogens Mannheimia haemolytica, Haemophilus parasuis, Leptospira interrogans, and Pasteurella multocida have been studied to a lesser extent (Confer and Ayalew 2013). Among many of the pathogenic bacteria, OmpA proteins have important pathogenic roles including bacterial adhesion, invasion, or intracellular survival as well as evasion of host defenses or stimulators of pro-inflammatory cytokine production. These pathogenic roles are most commonly associated with central nervous system, respiratory and urogenital diseases. Additionally, OmpA family proteins can serve as targets of the immune system with immunogenicity related to surface-exposed loops of the molecule. In several cases, OmpA proteins are under evaluation as potential vaccine candidates (Confer and Ayalew 2013).

The P. aeruginosa OmpF (1.B.6.1.2) exists in two conformations: a minority single domain conformer and a majority two domain conformer (Sugawara et al., 2006). Only the former inserts into liposomes to give high conductance channel activity (Nestorovich et al., 2006). The active conformation is present only for short times (Nestorovich et al., 2006) accounting for low permeability reported previously.

The OOP family proteins may exhibit structural similarity with well-characterized virulence proteins such as the neisserial opacity (Opa) adhesins, the Salmonella Rck complement resistance protein, the Salmonella PagC intramacrophage survival protein, and the Yersinia Ail attachment/invasion protein (Baldermann et al., 1998). However, sequence similarity with these proteins is insufficient to establish homology. These protein β-barrels resemble those of the lipocalin family although the members of these two protein families serve entirely different functions and show no observable sequence similarity. OmpA of E. coli is required for bacterial conjugation and for maintenance of outer membrane stability.

Tachikawa and Kato 2011 isolated temperature-sensitive mutants of the E. coli bamD gene, which is essential for the assembly of β-barrel outer membrane proteins. As their multicopy suppressor, they identified a novel yiaD gene encoding a putative lipoprotein, YiaD with 3 putative N-terminal TMSs and a C-terminal peptidoglycan-binding domain (see 1.B.6.13.1). Mutations of its OmpA domain, which is required for interaction with peptidoglycan, affected suppression, suggesting that interaction with peptidoglycan is important for YiaD function. These proteins show extensive sequence similarity with other members of TC families 1.B.6 as well as members of family 9.B.153, and are homologous to them in these regions. Since family 1.B.6 members are members of the TC Outer Membrane Pore-forming Protein (OMPPI) Superfamily I, families 9.B.153 and 9.B.170, are probably also member of this superfamily. However, if this is just an OmpA-like peptidoglycan binding-domain, these families may not be bonefide members of this superfamily throughout their lengths.

Members of the Ail/Lom family of outer membrane proteins, which are homologous to OmpA of E. coli (1.B.6.1.2), provide protection from complement-dependent killing for a number of pathogenic bacteria. The Y. pestis KIM genome encodes four Ail/Lom family proteins. The Ail (Attachment inversion locus; 182aas) protein is essential for Y. pestis to resist complement-mediated killing. High-level expression of the three other Y. pestis Ail/Lom family proteins (the y1682, y2034, and y2446 proteins) provided no protection against complement-mediated bacterial killing (Bartra et al., 2008).

Intragenic duplication of the 8-stranded OmpX β-barrel produces a functional pore (Omp2X) the size of the OmpC porin (1.B.1.1.3) channel, a natural 16 stranded β-barrel (Arnold et al. 2007). This provides a potential mechanism for generating larger porins of 16 TMSs from smaller porins of 8 TMSs.